A biosynthetic gene cluster
Organism: Nostoc sp. GSV224 (NCBI taxon 76334)
Biosynthetic class: NRPS, Type I (thioesterases nosD (Type I); release by macrolactonization); PKS
Locus: AF204805.2. Evidence linking the locus to the compound: Enzymatic assays
Annotation: completeness complete, quality questionable.

Genes, in cluster order
- nosA (AAF15891.2; 4379 aa, + strand): nosA. predicted role: biosynthetic; domain order Condensation_LCL - AMP-binding - PCP - Condensation_LCL - AMP-binding - PCP - Condensation_LCL - AMP-binding - PCP - Condensation_LCL - AMP-binding - PCP
- nosB (AAF15892.2; 1244 aa, + strand): nosB. predicted role: biosynthetic; domain order PKS_KS(Hybrid-KS) - PKS_AT - PCP
- nosC (AAF17280.1; 3317 aa, + strand): nosC. predicted role: biosynthetic; domain order Condensation_LCL - AMP-binding - PCP - Condensation_LCL - AMP-binding - PCP - Condensation_LCL - AMP-binding - PCP
- nosD (AAF17281.1; 2450 aa, + strand): nosD. predicted role: biosynthetic; domain order Condensation_LCL - AMP-binding - PCP - Condensation_LCL - AMP-binding - PCP - Thioesterase
- AAF17282.1 (265 aa, + strand): Unknown
- nosE (AAF17283.1; 368 aa, + strand): NosE. predicted role: biosynthetic, additional; domain order PKS_ER
- nosF (AAF17284.1; 273 aa, + strand): NosF
- nosG (AAF17285.1; 663 aa, + strand): NosG. predicted role: transport

Assembly line
Module 1 on nosA (NRPS type1): condensation (LCL) - adenylation selecting isoleucine [Activity assay]
Module 2 on nosA (NRPS type1): condensation (LCL) - adenylation selecting serine [Structure-based inference]
Module 3 on nosA (NRPS type1): condensation (LCL) - adenylation selecting 4S-methylproline [Structure-based inference]
Module 4 on nosA (NRPS type1): condensation (LCL) - adenylation selecting leucine [Structure-based inference]
Module 5 on nosB (PKS modular): ketosynthase - acyltransferase - ACP
Module 6 on nosC (NRPS type1): condensation (LCL) - adenylation selecting leucine [Activity assay]
Module 7 on nosC (NRPS type1): condensation (LCL) - adenylation selecting glycine [Structure-based inference]
Module 8 on nosC (NRPS type1): condensation (LCL) - adenylation selecting asparagine [Structure-based inference]
Module 9 on nosD (NRPS type1): condensation (LCL) - adenylation selecting tyrosine, D-tyrosine [ATP-PPi exchange assay [doi:10.1016/S0040-4020(00)00764-X, doi:10.1016/s0378-1119(03)00587-0]]
Module 10 on nosD (NRPS type1): condensation (LCL) - adenylation selecting proline [Structure-based inference [doi:10.1016/S0040-4020(00)00764-X, doi:10.1016/s0378-1119(03)00587-0]]

References: PMID 12853152, doi:10.1016/S0040-4020(00)00764-X, doi:10.1016/s0378-1119(03)00587-0

This cluster makes nostopeptolide A2 (MIBiG BGC0001028).

Compounds
- nostopeptolide A2: C52H78N10O14, 1066.5699 Da; SMILES CCCC(=O)N[C@@H](C(C)C)C(=O)NC1COC(=O)[C@@H]2CCCN2C(=O)[C@H](CC2=CC=C(O)C=C2)NC(=O)[C@H](CC(N)=O)NC(=O)CNC(=O)[C@H](CC(C)C)NC(=O)CC(=O)[C@H](CC(C)C)NC(=O)C2C[C@H](C)CN2C1=O; bioactivity: cell differentiation; database ids npatlas:NPA015196